Cilomilast
Mus musculus, Comparative Toxicogenomics Database, MeSH C433247

Cilomilast results in decreased expression of mRNA:
- Ccl11, Il4, Pde4d, Tnf (PMID 16956605)

Cilomilast results in increased expression of mRNA:
- Ifng (PMID 16956605)

Interactions in context:
- Cilomilast inhibits the reaction [Toluene 2,4-Diisocyanate results in increased expression of CCL5 protein] (PMID 15491423)
- Cilomilast inhibits the reaction [Toluene 2,4-Diisocyanate results in increased expression of CXCL2 protein] (PMID 12956900)
- Cilomilast inhibits the reaction [Toluene 2,4-Diisocyanate results in increased expression of IL1B protein] (PMID 12098602)
- Cilomilast inhibits the reaction [Toluene 2,4-Diisocyanate results in increased expression of IL4 protein] (PMID 12956900)
- Cilomilast inhibits the reaction [Toluene 2,4-Diisocyanate results in increased expression of IL6 protein] (PMID 12956900)
- Cilomilast inhibits the reaction [Lipopolysaccharides results in increased secretion of MPO protein] (PMID 11907180)

Effects on cell and tissue processes:
- Cilomilast inhibits the reaction [Lipopolysaccharides results in increased positive regulation of lymphocyte migration], in Lung, Neutrophils (PMID 11907180)
- Cilomilast inhibits the reaction [Lipopolysaccharides results in increased positive regulation of neutrophil extravasation], in Lung, Neutrophils (PMID 11907180)
